Organism: Betacoronavirus England 1
Assembly: Heterodimer Heterotrimer Heterotetramer

Components:
1. rep processed chain (Replicase polyprotein 1ab, UniProt K9N7C7-PRO_0000422445), 2 copies
2. rep processed chain (Replicase polyprotein 1ab, UniProt K9N7C7-PRO_0000422446), 2 copies

Disease: Coronavirus infectious disease [EFO:0007224]: results in infection in animals and humans, has material basis in coronaviruses, which are transmitted by droplet spread of respiratory secretions or transmitted by ingestion of contaminated food.
Evidence: biological system reconstruction evidence based on inference from background scientific knowledge used in manual assertion (ECO:0005547)
References: PMID 22039154, PMID 30135128, PMID 32288963, PMID 16228002, PMID 32015508, PMID 33658206, PMID 33999154, PMID 31987001

Complex: MERS-CoV primase complex
Complex Portal accession: CPX-5746

Primase complex of the MERS coronavirus which binds dsRNA molecules and extends partially double-stranded RNA templates.

Properties: Exists in potentially 3 different conformations: 1:1 heterodimers, heterotrimers of conformation 2xnsp7:1xnsp8 and 2:2 heterotetramers form by 2 heterodimers.

Gene Ontology: double-stranded RNA binding (GO:0003725); positive regulation of RNA biosynthetic process (GO:1902680); positive regulation of viral genome replication (GO:0045070)